CDK17: innate immunity interactions
Curated in InnateDB. Organism: Homo sapiens.

APP interacts with CDK17 (physical association). protein array, PMID 21832049